EC 1.2.4.1: pyruvate dehydrogenase (acetyl-transferring) (BRENDA) (part 4 of 4)

Palmieri, E.M.; Gonzalez-Cotto, M.; Baseler, W.A.; Davies, L.C.; Ghesquiere, B.; Maio, N.; Rice, C.M.; Rouault, T.A.; Cassel, T.; Higashi, R.M.; Lane, A.N.; Fan, T.W.; Wink, D.A.; McVicar, D.W. Nitric oxide orchestrates metabolic rewiring in M1 macrophages by targeting aconitase 2 and pyruvate dehydrogenase (2020), Nat. Commun., 11, 698 .
Organisms: Mus musculus
Function: physiological function (nitric oxide produced by murine macrophages is responsible for TCA cycle alterations and citrate accumulation associated with polarization. Inflammatory macrophages reroute pyruvate away from pyruvate dehydrogenase in an NO-dependent and hypoxia-inducible factor Hif1alpha-independent manner, thereby promoting glutamine-based anaplerosis)
Source tissue: macrophage
Application: medicine (nitric oxide produced by murine macrophages is responsible for TCA cycle alterations and citrate accumulation associated with polarization. Inflammatory macrophages reroute pyruvate away from pyruvate dehydrogenase in an NO-dependent and hypoxia-inducible factor Hif1alpha-independent manner, thereby promoting glutamine-based anaplerosis)

Ohbayashi, I.; Huang, S.; Fukaki, H.; Song, X.; Sun, S.; Morita, M.T.; Tasaka, M.; Millar, A.H.; Furutani, M. Mitochondrial pyruvate dehydrogenase contributes to auxin-regulated organ development (2019), Plant Physiol., 180, 896-909 .
Organisms: Arabidopsis thaliana
Protein: IAR4 (Q8H1Y0), PDH2 (Q38799) (Q8H1Y0 i.e. IAR4, E1 component subunit alpha-2, Q38799 i.e. PDH2, E1 component subunit beta-1)
Function: physiological function (mitochondrial PDC E1 contributes to polar auxin transport during organ development. MAB1 encodes a mitochondrial PDC E1beta subunit that can form both a homodimer and a heterodimer with alpha-subunit IAR4. The MAB1 mutation impairs MAB1 homodimerization, reduces the abundance of IAR4 and IAR4L, weakens PDC enzymatic activity, and diminishes mitochondrial respiration. Mutation leads to significant changes in metabolites including amino acids, and an accumulation of Ala. In MAB1 mutants and seedlings where the TCA cycle is pharmacologically blocked, reduced abundance of the PIN-FORMED (PIN) auxin efflux carriers is found)
Localisation: mitochondrion
Names used: IAR4; MAB1; PH2

Qi, J.; Zhang, F.; Wang, Y.; Liu, T.; Tan, L.; Wang, S.; Tian, M.; Li, T.; Wang, X.; Ding, C.; Yu, S. Characterization of Mycoplasma gallisepticum pyruvate dehydrogenase alpha and beta subunits and their roles in cytoadherence (2018), PLoS ONE, 13, e0208745 .
Organisms: Mycoplasma gallisepticum, Mycoplasma gallisepticum CVCC 1651
Protein: acoA (Q7NAZ8) (subunit PDHA) [Mycoplasma gallisepticum, Mycoplasma gallisepticum CVCC 1651]
Function: physiological function (both subunits PDHA and PDHB are surface-exposed immunogenic proteins of Mycoplasma gallisepticum. The mouse anti-PDHA and anti-PDHB sera kill 48.0% and 75.1% of mycoplasmas, respectively. A combination of PDHA and PDHB antisera has a mean bactericidal rate of 65.2%. Both PDHA and PDHB adhere to DF-1 chicken embryo fibroblast cells and adherence is significantly inhibited by antisera against PDHA and PDHB. Both PDHA and PDHB are plasminogen-binding proteins) [Mycoplasma gallisepticum]
Cloning: expression in Escherichia coli [Mycoplasma gallisepticum]
Application: medicine (both subunits PDHA and PDHB are surface-exposed immunogenic proteins of Mycoplasma gallisepticum. The mouse anti-PDHA and anti-PDHB sera kill 48.0% and 75.1% of mycoplasmas, respectively. A combination of PDHA and PDHB antisera has a mean bactericidal rate of 65.2%. Both PDHA and PDHB adhere to DF-1 chicken embryo fibroblast cells and adherence is significantly inhibited by antisera against PDHA and PDHB. Both PDHA and PDHB are plasminogen-binding proteins) [Mycoplasma gallisepticum]; synthesis (when recombinant subunits PDHA and PDHB are mixed at a 1:1 molar ratio, they exhibit strong enzymatic activity. Alone, recombinant PDHA and PDHB exhibit no or weak enzymatic activity) [Mycoplasma gallisepticum]
Names used: AcoA [Mycoplasma gallisepticum]; PDHa [Mycoplasma gallisepticum]

Yang, M.; Zhang, X. Construction of pyruvate producing strain with intact pyruvate dehydrogenase and genome-wide transcription analysis (2017), World J. Microbiol. Biotechnol., 33, 59 .
Organisms: Escherichia coli, Escherichia coli MG1655
Protein: aceE (P0AFG8) [Escherichia coli, Escherichia coli MG1655]
Application: synthesis (production of pyruvate in an Escherichia coli strain with central metabolic pathways modified. Genes ldhA, pflB, pta-ackA, poxB, ppc, frdBC are knocked out sequentially and full pyruvate dehydrogenase is retained. In batch fermentation with M9 medium, pyruvate yield and production rate reach 0.63 g/g glucose and 1.89 g/(1 h), respectively. The production of acetate, succinate, and other carboxylates is effectively controlled, while the pathways of convertion of pyruvate to phosphoenol pyruvate and acetyl CoA are enhanced) [Escherichia coli]